A lipid-related gene of Macaca mulatta (LIPID MAPS Proteome Database).

Similarity: Contains START domain.
GO function: lipid binding (IEA)
Domains: START-like domain; START_lipid-bd_dom

This is STARD5, StAR-related lipid transfer (START) domain containing 5 (Macaca mulatta).